Disease: Spastic paraplegia-psychomotor retardation-seizures syndrome
KEGG disease H02293
Category: Nervous system disease

Spastic paraplegia-psychomotor retardation-seizures syndrome (SPPRS) is an autosomal recessive neurodevelopmental syndrome caused by loss-of-function mutations in HACE1. HACE1 is an E3 ubiquitin ligase that regulates the activity of GTPases, including Rac1 and members of the Rab family.

Genes
* (SPPRS) HACE1 (HECT domain and ankyrin repeat containing E3 ubiquitin protein ligase 1)

Classification
* Human diseases in ICD-11 classification > 08 Diseases of the nervous system > Spinal cord disorders excluding trauma > 8B44  Degenerative myelopathic disorders

Cross-references
* ICD-11: 8B44.01
* OMIM: 616756

References
* Akawi N et al. Discovery of four recessive developmental disorders using probabilistic genotype and phenotype matching among 4,125 families. Nat Genet 47:1363-9 (2015) doi:10.1038/ng.3410
* Hollstein R et al. HACE1 deficiency causes an autosomal recessive neurodevelopmental syndrome. J Med Genet 52:797-803 (2015) doi:10.1136/jmedgenet-2015-103344
